Organism: Homo sapiens
Source: scConnect, family

Members (4):
- FAAH, FAAH2, NAAA, NAPEPLD

Category: N-Acylethanolamine turnover